Pathway: D-Glutamine and D-glutamate metabolism - Homo sapiens (human)
KEGG pathway hsa00471
Organism: Homo sapiens (human) (Eukaryotes > Animals > Mammals > Primates)
Class: Metabolism > Metabolism of other amino acids

Reactions
  L-Glutamine => L-Glutamate. L-Glutamine + H2O <=> L-Glutamate + Ammonia (R00256, EC 3.5.1.2). Catalysed by glutaminase: GLS2 (27165), GLS (2744).
  L-Glutamate <=> 2-Oxoglutarate. L-Glutamate + NAD+ + H2O <=> 2-Oxoglutarate + Ammonia + NADH + H+ (R00243, EC 1.4.1.3). Catalysed by glutamate dehydrogenase (NAD(P)+): GLUD2 (2747), GLUD1 (2746).
  L-Glutamate <=> 2-Oxoglutarate. L-Glutamate + NADP+ + H2O <=> 2-Oxoglutarate + Ammonia + NADPH + H+ (R00248, EC 1.4.1.3). Catalysed by glutamate dehydrogenase (NAD(P)+): GLUD2, GLUD1.
  D-Glutamine => D-Glutamate. D-Glutamine + H2O <=> D-Glutamate + Ammonia (R01579, EC 3.5.1.2). Catalysed by glutaminase: GLS2, GLS.
